Pathway figure: Targeting PI3K/Akt signal transduction for cancer therapy
Paper: Targeting PI3K/Akt signal transduction for cancer therapy. Yan He, et al. Signal Transduct Target Ther. 2021;6:425. PMC8677728, F2
Text mining of the figure suggests these Homo sapiens genes: MDM2, TSC2, PDK1
Text mining of the figure suggests these Mus musculus genes: Mtor, Mdm2, Rictor, Tsc2, gs, Gs, Pdk1

Caption: Downstream effectors of the PI3K/Akt signaling pathway and their cellular functions. The activation of Akt signaling can promote (arrows) or inhibit (blocking arrows) the phosphorylation of downstream effectors. Downstream regulation by Akt contributes to many cellular processes, including tumor growth, tumor survival, tumor cell proliferation, cancer immunity, cancer metabolism and cancer angiogenesis
